Reaction: 8 (2E)-octadecenoyl-CoA [side 1] + 8 FADH2 [side 2] = 8 FAD [side 2] + 9 R group 4 Coenzyme A homo sapiens [side 1]
Not balanced or not checked. Transport between compartments.

The same reaction in each source database:
- BiGG: Flavin adenine dinucleotide oxidized [mitochondrion] + 1.125 R group 4 Coenzyme A homo sapiens [cytosol] = Trans-Octadec-2-enoyl-CoA [cytosol] + Flavin adenine dinucleotide reduced [mitochondrion]

Names: R group artificial flux

Source identifiers: BiGG ARTFR46
MetaNetX MNXR142659
